Heatmap illustrating transcript abundance of key genes associated with the fatty acid metabolic pathway in four M
Integrated Multi-Omics Approaches Provide Novel Insights into the Mechanisms Underlying Signature Flavor Development in Mulberry Fruits. Jiamei He, et al. Foods. 2025 Oct;14(19). PMC12523777, F4

Heatmap illustrating transcript abundance of key genes associated with the fatty acid metabolic pathway in four M. laevigata. Genes include lipoxygenase (LOX), hydroperoxide lyase (HPL), fatty acid desaturase (FAD), epoxide hydrolase (EHL), acyl-CoA oxidase 1 (ACX1), and alcohol acyltransferase (AAT)

Possible Homo sapiens genes, matched automatically to the figure's text: LOX, MT3, C6
